MNXR197408: 1-O-vanilloyl-beta-D-glucose:cyanidin-3-O-beta-D-glucoside 7-O-beta-D-glucosyltransferase

Reaction: Cyanidin 3,7-di-O-beta-D-glucoside + H(+) + vanillate = Cyanidin 3-O-glucoside + 1-O-(4-hydroxy-3-methoxybenzoyl)-beta-D-glucose
Mass and charge balanced.
EC numbers: 2.4.1.300 (cyanidin 3-O-glucoside 7-O-glucosyltransferase (acyl-glucose))

The same reaction in each source database:
- ModelSEED rxn40108 (1-O-vanilloyl-beta-D-glucose:cyanidin-3-O-beta-D-glucoside 7-O-beta-D-glucosyltransferase): Cyanidin 3-O-glucoside + 1-O-Vanilloyl-beta-D-glucose = H+ + Vanillate + Cyanidin 3,7-di-O-beta-D-glucoside
